Pathway: AMP biosynthesis via salvage pathway
Organism: Clostridioides difficile (strain 630) (Peptoclostridium difficile)

Class: Purine metabolism

Sub-pathway: AMP from ADP
Step 1 of 1: Adenylate kinase, gene adk (CD630_00910), UniProt Q18CH9, EC 2.7.4.3
  AMP + ATP = 2 ADP [RHEA:12973]
  Location: Cytoplasm
  Function: Catalyzes the reversible transfer of the terminal phosphate group between ATP and AMP. Plays an important role in cellular energy homeostasis and in adenine nucleotide metabolism.
  Evidence for the pathway: by sequence model

Sub-pathway: AMP from adenine
Step 1 of 1: Adenine phosphoribosyltransferase, gene apt (CD630_27450), UniProt Q183I0, EC 2.4.2.7
  AMP + diphosphate = 5-phospho-alpha-D-ribose 1-diphosphate + adenine [RHEA:16609]
  Location: Cytoplasm
  Function: Catalyzes a salvage reaction resulting in the formation of AMP, that is energically less costly than de novo synthesis.
  Evidence for the pathway: by sequence model
